# 3,5,6-trichloropyridin-2-ol,FADH2:oxygen oxidoreductase (dechlorinating)
KEGG reaction R12617

Equation:
3,5,6-Trichloropyridin-2-ol + FADH2 + Oxygen <=> 3,6-Dichloropyridine-2,5-dione + Cl- + FAD + H2O

Compounds:
H2O (C00001, H2O)
Oxygen (C00007, O2)
FAD (C00016, C27H33N9O15P2)
Cl- (C00698, Cl)
FADH2 (C01352, C27H35N9O15P2)
3,5,6-Trichloropyridin-2-ol (C22282, C5H2Cl3NO)
3,6-Dichloropyridine-2,5-dione (C22283, C5HCl2NO2)

Enzymes:
3,5,6-trichloropyridin-2-ol monooxygenase (EC 1.14.14.172)
